Relations of Homo sapiens OR1L3 in Comparative Toxicogenomics Database, through Pathway Commons
Gene-to-gene relations here were derived automatically, often by joining two papers through a shared chemical. They need not mean that one gene acts on the other.

OR1L3 is affected by CGP 52608 [PMID 28238834]; arsenite(3-) [PMID 23974009]; cadmium atom [PMID 24376830].
OR1L3 is in a complex with RORA.